Trigeminal nerve activation
Key event 1220, AOP-Wiki

Level of organisation: Tissue
Organ: respiratory tract
Component: process rhythmic excitation (GO:0043179), object vagus nerve (UBERON:0001759), action decreased
Upstream events: Opening of calcium channel, Calcium influx
Downstream events: SP (Substance P) release, Local increase of SP; Increased CGRP, neuronal release of CGRP; Increased neurokinin A (NKA) by neuronal cells; Irritation of nasal mucosa inducing sneeze reflex

Part of:
- Volatile Organic Chemicals Activate TRPA1 Receptor to Induce Sensory Pulmonary Irritation (AOP 196, as key event)